FRK: innate immunity interactions
Curated in InnateDB. Organism: Homo sapiens.

- BNIP2 interacts with FRK (physical association). two hybrid, PMID 21516116; two hybrid, PMID 25416956